Curated chemical-gene interactions, Comparative Toxicogenomics Database
Organism: Rattus norvegicus

The compound results in increased expression of mRNA:
- F2r (PMID 11733402)

Compound: Gestodene (MeSH C033273)
